Pathway figure: ROS generation in cancer cells
Paper: Cancer Metabolism: The Role of ROS in DNA Damage and Induction of Apoptosis in Cancer Cells. Yongxia Zhao, et al. Metabolites. 2023 Jul;13(7). PMC10383295, F1
Possible Homo sapiens genes, matched automatically to the figure's text: DECR1, TBX1, NOS1, NOS2, NOS3, EPHB2, MAPK1, MAPK3, KRAS, HRAS, NRAS, TGFB1, TGFB2, TGFB3, P4HB, PADI1, PDIA2, NOX4

Caption: Mechanisms of ROS generation in cancer cells. Both exogenous stimuli and endogenous factors can induce the generation of ROS, which are mainly generated from mitochondria, NOX, endoplasmic reticulum, energy metabolism, and other pathways. Abbreviations: CYP450, cytochrome P450; CAFs, cancer-associated fibroblasts; DRP1, dynamin-related protein 1; ERK, extracellular signal -regulated kinase; ERO−1, endoplasmic reticulum oxidoreductin−1; ERS, endoplasmic reticulum stress; GSH, glutathione; GSSG, oxidized glutathione; H2O2, hydrogen peroxide; IIC, infiltrating immune cells; MFN, mitochondrial fusion protein; NADPH, nicotinamide adenine dinucleotide phosphate; NOX, NADPH oxidases; NOS, nitric oxide synthase; NOX4, NADPH oxidase 4; O2, oxygen; O2−, superoxide; OPA1, optic atrophy 1; PGC−1α, peroxisome proliferator-activated receptor-gamma-coactivator−1alpha; PDI, protein disulfide isomerase; Ras, guanine nucleotide-binding protein; ROS, reactive oxygen species; Src, non-receptor tyrosine kinase; TME, tumor microenvironment; TGFB, transforming growth factor beta; UPR, unfolding protein response; XOD, xanthine oxidase
